Reaction: glycine + S-(4-hydroxy-3-methylbutan-2-yl)-L-cysteine = S-(4-hydroxy-3-methylbutan-2-yl)-L-cysteinylglycine + H2O
Mass and charge balanced.
Compounds:
- glycine (MNXM29; chebi:57305), C2H5NO2, charge 0, SMILES [NH3+]CC(=O)[O-]
- S-(4-hydroxy-3-methylbutan-2-yl)-L-cysteine (MNXM818947; chebi:156146), C8H17NO3S, charge 0, SMILES CC(CO)C(C)SC[C@H]([NH3+])C(=O)[O-]
- S-(4-hydroxy-3-methylbutan-2-yl)-L-cysteinylglycine (MNXM818954; metacycM:CPD-21131), C10H20N2O4S, charge 0, SMILES CC(CO)C(C)SC[C@H]([NH3+])C(=O)NCC(=O)[O-]
- H2O (WATER; mnx:WATER), H2O, charge 0, SMILES [H]O[H]

The same reaction in each source database:
- MetaCyc: S-(4-hydroxy-3-methylbutan-2-yl)-L-cysteinylglycine + H2O => S-(4-hydroxy-3-methylbutan-2-yl)-L-cysteine + glycine
- ModelSEED: H2O + S-(4-hydroxy-3-methylbutan-2-yl)-L-cysteinylglycine = Glycine + S-(4-hydroxy-3-methylbutan-2-yl)-L-cysteine

Names: cysteinylglycine-S-conjugate dipeptidase
EC numbers: 3.4.13.23 (cysteinylglycine-S-conjugate dipeptidase)
Source identifiers: MetaCyc RXN-19564, ModelSEED rxn45574
MetaNetX MNXR186372
